Reaction: UDP-glucose:D-fructose 2-alpha-D-glucosyltransferase
KEGG reaction R00806

Equation:
UDP-glucose + D-Fructose <=> UDP + Sucrose

Compounds:
- UDP (C00015, C9H14N2O12P2)
- UDP-glucose (C00029, C15H24N2O17P2)
- Sucrose (C00089, C12H22O11)
- D-Fructose (C00095, C6H12O6)

Substrate-product pairs:
- UDP / UDP-glucose (RC00005)
- Sucrose / D-Fructose (RC00028)
- UDP-glucose / Sucrose (RC02748)

Pathways:
- Starch and sucrose metabolism (map00500)
- Metabolic pathways (map01100)
- Biosynthesis of secondary metabolites (map01110)

Enzymes:
- sucrose synthase (EC 2.4.1.13)

Orthologs:
- sucrose synthase (SUS, K00695): Arabidopsis SUS6, SUS4, SUS3, SUS1, SUS5, SUS2

Comment:
- Same as: R06036

Cross-references:
- RHEA: 55095
